oxoeicosanoid receptor 1
KEGG ortholog K10043
Symbol: OXER1, GPR170

Functional classification
* KEGG Orthology (KO) > Brite Hierarchies > Protein families: signaling and cellular processes > G protein-coupled receptors
* G protein-coupled receptors > Rhodopsin family > Lipid > HETE and oxoETE

Genes in model organisms
* Homo sapiens (human): OXER1

Cross-references
* GO: 0050646 0050647 0050648

References
* Hosoi T et al. Identification of a novel human eicosanoid receptor coupled to G(i/o). J Biol Chem 277:31459-65 (2002) doi:10.1074/jbc.M203194200
